Source: MiMeDB, the Microbial Metabolites Database

## Reactions (main precursor => main product)
PC(10:0/10:0) => CL(10:0/10:0/20:1(13Z)/26:0); enzyme: Tafazzin; found in 1 microbe; source PathBank
PC(10:0/10:0) => CL(10:0/10:0/20:1(13Z)/26:1(11Z)); enzyme: Tafazzin; found in 1 microbe; source PathBank
PC(10:0/10:0) => CL(10:0/10:0/20:1(13Z)/26:1(9Z)); enzyme: Tafazzin; found in 1 microbe, among them Saccharomyces cerevisiae; source PathBank
PC(10:0/10:0) => CL(10:0/10:0/20:1(13Z)/28:0); enzyme: Tafazzin; found in 1 microbe; source PathBank
PC(10:0/10:0) => CL(10:0/10:0/20:1(13Z)/28:1(11Z)); enzyme: Tafazzin; found in 1 microbe; source PathBank
PC(10:0/10:0) => CL(10:0/10:0/22:0/22:1(11Z)); enzyme: Tafazzin; found in 1 microbe; source PathBank
PC(10:0/10:0) => CL(10:0/10:0/22:0/22:1(9Z)); enzyme: Tafazzin; found in 1 microbe; source PathBank
1-MLCL(0:0/10:0/22:0/24:0) => CL(10:0/10:0/22:0/24:0); enzyme: Tafazzin; found in 1 microbe; source PathBank
PC(10:0/10:0) => CL(10:0/10:0/22:0/24:1(11Z)); enzyme: Tafazzin; found in 1 microbe; source PathBank
PC(10:0/10:0) => CL(10:0/10:0/22:0/24:1(9Z)); enzyme: Tafazzin; found in 1 microbe; source PathBank
PC(10:0/10:0) => CL(10:0/10:0/22:0/26:0); enzyme: Tafazzin; found in 1 microbe; source PathBank
PC(10:0/10:0) => CL(10:0/10:0/22:0/26:1(11Z)); enzyme: Tafazzin; found in 1 microbe; source PathBank
PC(10:0/10:0) => CL(10:0/10:0/22:0/26:1(9Z)); enzyme: Tafazzin; found in 1 microbe; source PathBank
PC(10:0/10:0) => CL(10:0/10:0/22:0/28:0); enzyme: Tafazzin; found in 1 microbe; source PathBank
PC(10:0/10:0) => CL(10:0/10:0/22:0/28:1(11Z)); enzyme: Tafazzin; found in 1 microbe, among them Saccharomyces cerevisiae; source PathBank
PC(10:0/10:0) => CL(10:0/10:0/22:0/28:1(9Z)); enzyme: Tafazzin; found in 1 microbe; source PathBank
PC(10:0/10:0) => CL(10:0/10:0/22:0/30:0); enzyme: Tafazzin; found in 1 microbe; source PathBank
PC(10:0/10:0) => CL(10:0/10:0/22:1(11Z)/24:0); enzyme: Tafazzin; found in 1 microbe; source PathBank
PC(10:0/10:0) => CL(10:0/10:0/22:1(11Z)/24:1(11Z)); enzyme: Tafazzin; found in 1 microbe; source PathBank
PC(10:0/10:0) => CL(10:0/10:0/22:1(11Z)/24:1(9Z)); enzyme: Tafazzin; found in 1 microbe; source PathBank
PC(10:0/10:0) => CL(10:0/10:0/22:1(11Z)/26:0); enzyme: Tafazzin; found in 1 microbe; source PathBank
PC(10:0/10:0) => CL(10:0/10:0/22:1(11Z)/26:1(11Z)); enzyme: Tafazzin; found in 1 microbe; source PathBank
PC(10:0/10:0) => CL(10:0/10:0/22:1(11Z)/26:1(9Z)); enzyme: Tafazzin; found in 1 microbe, among them Saccharomyces cerevisiae; source PathBank
PC(10:0/10:0) => CL(10:0/10:0/22:1(11Z)/28:0); enzyme: Tafazzin; found in 1 microbe, among them Saccharomyces cerevisiae; source PathBank
PC(10:0/10:0) => CL(10:0/10:0/22:1(11Z)/28:1(11Z)); enzyme: Tafazzin; found in 1 microbe; source PathBank
PC(10:0/10:0) => CL(10:0/10:0/22:1(11Z)/28:1(9Z)); enzyme: Tafazzin; found in 1 microbe; source PathBank
PC(10:0/10:0) => CL(10:0/10:0/22:1(11Z)/30:0); enzyme: Tafazzin; found in 1 microbe, among them Saccharomyces cerevisiae; source PathBank
PC(10:0/10:0) => CL(10:0/10:0/22:1(9Z)/24:0); enzyme: Tafazzin; found in 1 microbe; source PathBank
PC(10:0/10:0) => CL(10:0/10:0/22:1(9Z)/24:1(11Z)); enzyme: Tafazzin; found in 1 microbe; source PathBank
PC(10:0/10:0) => CL(10:0/10:0/22:1(9Z)/24:1(9Z)); enzyme: Tafazzin; found in 1 microbe; source PathBank
PC(10:0/10:0) => CL(10:0/10:0/22:1(9Z)/26:0); enzyme: Tafazzin; found in 1 microbe; source PathBank
PC(10:0/10:0) => CL(10:0/10:0/22:1(9Z)/26:1(11Z)); enzyme: Tafazzin; found in 1 microbe; source PathBank
PC(10:0/10:0) => CL(10:0/10:0/22:1(9Z)/26:1(9Z)); enzyme: Tafazzin; found in 1 microbe, among them Saccharomyces cerevisiae; source PathBank
PC(10:0/10:0) => CL(10:0/10:0/22:1(9Z)/28:0); enzyme: Tafazzin; found in 1 microbe, among them Saccharomyces cerevisiae; source PathBank
PC(10:0/10:0) => CL(10:0/10:0/22:1(9Z)/28:1(11Z)); enzyme: Tafazzin; found in 1 microbe; source PathBank
PC(10:0/10:0) => CL(10:0/10:0/22:1(9Z)/28:1(9Z)); enzyme: Tafazzin; found in 1 microbe; source PathBank
PC(10:0/10:0) => CL(10:0/10:0/22:1(9Z)/30:0); enzyme: Tafazzin; found in 1 microbe; source PathBank
PC(10:0/10:0) => CL(10:0/10:0/23:1(11Z)/25:0); enzyme: Tafazzin; found in 1 microbe; source PathBank
PC(10:0/10:0) => CL(10:0/10:0/23:1(11Z)/25:1(11Z)); enzyme: Tafazzin; found in 1 microbe; source PathBank
PC(10:0/10:0) => CL(10:0/10:0/23:1(11Z)/25:1(9Z)); enzyme: Tafazzin; found in 1 microbe; source PathBank
PC(10:0/10:0) => CL(10:0/10:0/23:1(11Z)/27:0); enzyme: Tafazzin; found in 1 microbe; source PathBank
PC(10:0/10:0) => CL(10:0/10:0/23:1(11Z)/27:1(11Z)); enzyme: Tafazzin; found in 1 microbe; source PathBank
PC(10:0/10:0) => CL(10:0/10:0/23:1(11Z)/27:1(9Z)); enzyme: Tafazzin; found in 1 microbe; source PathBank
PC(10:0/10:0) => CL(10:0/10:0/23:1(11Z)/29:0); enzyme: Tafazzin; found in 1 microbe; source PathBank
PC(10:0/10:0) => CL(10:0/10:0/23:1(9Z)/25:0); enzyme: Tafazzin; found in 1 microbe; source PathBank
PC(10:0/10:0) => CL(10:0/10:0/23:1(9Z)/25:1(11Z)); enzyme: Tafazzin; found in 1 microbe; source PathBank
PC(10:0/10:0) => CL(10:0/10:0/23:1(9Z)/25:1(9Z)); enzyme: Tafazzin; found in 1 microbe; source PathBank
PC(10:0/10:0) => CL(10:0/10:0/23:1(9Z)/27:0); enzyme: Tafazzin; found in 1 microbe; source PathBank
PC(10:0/10:0) => CL(10:0/10:0/23:1(9Z)/27:1(11Z)); enzyme: Tafazzin; found in 1 microbe, among them Saccharomyces cerevisiae; source PathBank
PC(10:0/10:0) => CL(10:0/10:0/23:1(9Z)/27:1(9Z)); enzyme: Tafazzin; found in 1 microbe; source PathBank
PC(10:0/10:0) => CL(10:0/10:0/23:1(9Z)/29:0); enzyme: Tafazzin; found in 1 microbe; source PathBank
PC(10:0/10:0) => CL(10:0/10:0/24:0/26:0); enzyme: Tafazzin; found in 1 microbe; source PathBank
PC(10:0/10:0) => CL(10:0/10:0/24:0/26:1(11Z)); enzyme: Tafazzin; found in 1 microbe, among them Saccharomyces cerevisiae; source PathBank
PC(10:0/10:0) => CL(10:0/10:0/24:0/26:1(9Z)); enzyme: Tafazzin; found in 1 microbe, among them Saccharomyces cerevisiae; source PathBank
PC(10:0/10:0) => CL(10:0/10:0/24:0/28:0); enzyme: Tafazzin; found in 1 microbe; source PathBank
PC(10:0/10:0) => CL(10:0/10:0/24:0/28:1(11Z)); enzyme: Tafazzin; found in 1 microbe; source PathBank
PC(10:0/10:0) => CL(10:0/10:0/24:0/28:1(9Z)); enzyme: Tafazzin; found in 1 microbe; source PathBank
PC(10:0/10:0) => CL(10:0/10:0/24:1(11Z)/24:0); enzyme: Tafazzin; found in 1 microbe; source PathBank
PC(10:0/10:0) => CL(10:0/10:0/24:1(11Z)/26:0); enzyme: Tafazzin; found in 1 microbe; source PathBank
PC(10:0/10:0) => CL(10:0/10:0/24:1(11Z)/26:1(11Z)); enzyme: Tafazzin; found in 1 microbe; source PathBank
PC(10:0/10:0) => CL(10:0/10:0/24:1(11Z)/26:1(9Z)); enzyme: Tafazzin; found in 1 microbe; source PathBank
PC(10:0/10:0) => CL(10:0/10:0/24:1(11Z)/28:0); enzyme: Tafazzin; found in 1 microbe; source PathBank
PC(10:0/10:0) => CL(10:0/10:0/24:1(11Z)/28:1(11Z)); enzyme: Tafazzin; found in 1 microbe, among them Saccharomyces cerevisiae; source PathBank
PC(10:0/10:0) => CL(10:0/10:0/24:1(11Z)/28:1(9Z)); enzyme: Tafazzin; found in 1 microbe; source PathBank
PC(10:0/10:0) => CL(10:0/10:0/24:1(9Z)/24:0); enzyme: Tafazzin; found in 1 microbe; source PathBank
PC(10:0/10:0) => CL(10:0/10:0/24:1(9Z)/26:0); enzyme: Tafazzin; found in 1 microbe, among them Saccharomyces cerevisiae; source PathBank
PC(10:0/10:0) => CL(10:0/10:0/24:1(9Z)/26:1(11Z)); enzyme: Tafazzin; found in 1 microbe; source PathBank
PC(10:0/10:0) => CL(10:0/10:0/24:1(9Z)/26:1(9Z)); enzyme: Tafazzin; found in 1 microbe; source PathBank
PC(10:0/10:0) => CL(10:0/10:0/24:1(9Z)/28:0); enzyme: Tafazzin; found in 1 microbe; source PathBank
PC(10:0/10:0) => CL(10:0/10:0/24:1(9Z)/28:1(11Z)); enzyme: Tafazzin; found in 1 microbe; source PathBank
PC(10:0/10:0) => CL(10:0/10:0/24:1(9Z)/28:1(9Z)); enzyme: Tafazzin; found in 1 microbe; source PathBank
PC(10:0/10:0) => CL(10:0/10:0/25:0/25:1(11Z)); enzyme: Tafazzin; found in 1 microbe; source PathBank
PC(10:0/10:0) => CL(10:0/10:0/25:0/25:1(9Z)); enzyme: Tafazzin; found in 1 microbe; source PathBank
PC(10:0/10:0) => CL(10:0/10:0/25:0/27:0); enzyme: Tafazzin; found in 1 microbe; source PathBank
PC(10:0/10:0) => CL(10:0/10:0/25:0/27:1(11Z)); enzyme: Tafazzin; found in 1 microbe; source PathBank
PC(10:0/10:0) => CL(10:0/10:0/25:0/27:1(9Z)); enzyme: Tafazzin; found in 1 microbe; source PathBank
PC(10:0/10:0) => CL(10:0/10:0/25:1(11Z)/27:0); enzyme: Tafazzin; found in 1 microbe, among them Saccharomyces cerevisiae; source PathBank
PC(10:0/10:0) => CL(10:0/10:0/25:1(11Z)/27:1(11Z)); enzyme: Tafazzin; found in 1 microbe; source PathBank
PC(10:0/10:0) => CL(10:0/10:0/25:1(11Z)/27:1(9Z)); enzyme: Tafazzin; found in 1 microbe; source PathBank
PC(10:0/10:0) => CL(10:0/10:0/25:1(9Z)/27:0); enzyme: Tafazzin; found in 1 microbe; source PathBank

Reaction type: not classified